Organism: Pseudomonas aeruginosa PAO1
Location: Cytoplasmic Membrane
General function: signal transduction, chemotaxis, positive chemotaxis, cellular response to organic substance
Specific function: signal transducer activity, protein binding

## Gene Ontology
Component: integral component of membrane; membrane
Function: signal transducer activity; protein binding
Process: signal transduction; chemotaxis; positive chemotaxis; cellular response to organic substance

Protein: methyl-accepting chemotaxis protein (PA2652)